Caption: Effect metformin on the AMPK signaling pathway predicted by IPA: the canonical AMPK signaling pathway was overlaid with dataset molecules to predict the downstream effect of AMPK activation. Predicted activation or inhibition of pathways is based on the relationships in the molecular network that represent experimentally observed association between genes and their functions in addition to the literature evidence in the IPA database.
Paper: Metformin Affects the Transcriptomic Profile of Chicken Ovarian Cancer Cells. Lalitha Gopalan, et al. Genes (Basel). 2022 Jan;13(1):30. PMC8774788, F4
Pathway figure: Metformin Affects the Transcriptomic Profile of Chicken Ovarian Cancer Cells
